Organism: Geobacter sulfurreducens (strain ATCC 51573 / DSM 12127 / PCA)

Sub-pathway: phosphatidylethanolamine from CDP-diacylglycerol
Step 2 of 2: Phosphatidylserine decarboxylase proenzyme, gene psd (GSU1908), UniProt Q74BX0, EC 4.1.1.65
  a 1,2-diacyl-sn-glycero-3-phospho-L-serine + H(+) = a 1,2-diacyl-sn-glycero-3-phosphoethanolamine + CO2 [RHEA:20828]
  Cofactors: pyruvate
  Location: Cell membrane; Peripheral membrane protein
  Function: Catalyzes the formation of phosphatidylethanolamine (PtdEtn) from phosphatidylserine (PtdSer).
  Evidence for the pathway: by sequence model

Pathway: phosphatidylethanolamine biosynthesis (phospholipid metabolism) in Geobacter sulfurreducens (strain ATCC 51573 / DSM 12127 / PCA).
